Data on one enzyme class from the literature (BRENDA) (part 5 of 12)
Reaction: protoheme + 3 [reduced NADPH-hemoprotein reductase] + 3 O2 = Biliverdin + Fe2+ + CO + 3 [oxidized NADPH-hemoprotein reductase] + 3 H2O
Reaction and mechanism in Homo sapiens: protoheme + 3 [reduced NADPH-hemoprotein reductase] + 3 O2 = biliverdin + Fe2+ + CO + 3 [oxidized NADPH-hemoprotein reductase] + 3 H2O (determination of single turnover rate constants and reaction intermediates for heme oxygenase-1) [Liu 2000]; protoheme + 3 [reduced NADPH-hemoprotein reductase] + 3 O2 = biliverdin + Fe2+ + CO + 3 [oxidized NADPH-hemoprotein reductase] + 3 H2O (rate-limiting step of reaction is biliverdin release) [Lad 2004a]; protoheme + 3 [reduced NADPH-hemoprotein reductase] + 3 O2 = biliverdin + Fe2+ + CO + 3 [oxidized NADPH-hemoprotein reductase] + 3 H2O (binding of heme stabilizes the solvent H-bonded network in the active site required for proper catalysis) [Lad 2003]; protoheme + 3 [reduced NADPH-hemoprotein reductase] + 3 O2 = biliverdin + Fe2+ + CO + 3 [oxidized NADPH-hemoprotein reductase] + 3 H2O (electrophilic oxidation mechanism, stereochemical control of the reaction regiospecificity) [Wang 2004]; protoheme + 3 [reduced NADPH-hemoprotein reductase] + 3 O2 = biliverdin + Fe2+ + CO + 3 [oxidized NADPH-hemoprotein reductase] + 3 H2O (heme degradation by heme oxygenase proceeds through three successive steps of O2 activation. The first step is formation of alpha-meso-hydroxyheme from heme, second formation of verdoheme from alpha-meso-hydroxyheme, the third step is the ring opening of verdoheme. Only alpha-verdoheme with the O atom in its alpha position, and not beta-, gamma-, or delta-verdoheme, is converted to biliverdin. The third step, like the first, shows regiospecificity, the distal Asp plays an important role in this step, similar to the first. The substrate heme is sandwiched between two helices, termed the proximal and distal helices. Reaction mechanism, overview) [Unno 2012]
Natural substrates and products in Homo sapiens: heme + 2 NADPH + 2 H+ + 2 O2 -> biliverdin + Fe2+ + CO + 2 NADP+ + H2O (involved in heme metabolism) [Schacter 1978]; heme + AH2 + O2 -> biliverdin + Fe2+ + CO + A + H2O (HO-1 induction in vivo inhibits cytokine production in synovial tissue, while HO-1 inhibition restores it, overview) [Muz 2008]; heme + AH2 + O2 -> biliverdin + Fe2+ + CO + A + H2O [Joung 2007, Wen 2008, Chow 2008]; capsaicin induces heme oxygenase-1 expression in Hep-G2 cells via activation of PI3K-Nrf2 signaling, and capsaicin protects against SIN-1-induced cytotoxicity, which is abolished by HO-1 inhibition [Joung 2007]; heme + AH2 + O2 -> biliverdin + Fe2+ + CO + A + H2O (HO-1 shows vasculoprotective and anti-inflammatory activity, it is ptionally regulated by peroxisome proliferator-activated receptors PPARalpha and PPARgamma in vascular cells, inhibition of HO-1 enzymatic activity reverses PPAR ligand-mediated inhibition of cell proliferation and expression of cyclooxygenase-2 in vascular smooth muscle cells, overview) [Kroenke 2007]; heme + AH2 + O2 -> biliverdin + Fe2+ + CO + A + H2O (inhibition or selective knockdown of HO-1 has anti-inflammatory effects via bilirubin, overview) [Lin 2008a]; heme + AH2 + O2 -> biliverdin + Fe2+ + CO + A + H2O (heme oxygenase-1 is regulated by the Nrf2/anti-oxidant response element, ARE, pathway, which plays an important role in regulating cellular anti-oxidants) [Ogborne 2008]; heme + AH2 + O2 -> biliverdin + Fe2+ + CO + A + H2O (HO-1 is the chief regulatory enzyme in the oxidative degradation of heme to biliverdin. HO-1 receives the electrons necessary for catalysis from the flavoprotein NADPH cytochrome P450 reductase, CPR, releasing free iron and carbon monoxide) [Huber 2007]; heme + AH2 + O2 -> biliverdin + Fe2+ + CO + A + H2O (HO-1 participates in the degradation of heme, the enzyme is involved in tumor development) [Nowis 2008]; heme + AH2 + O2 -> biliverdin + Fe2+ + CO + A + H2O (the enzyme catalyzes the first and rate-limiting step in the oxidative heme breakdown, physiological role of isozyme HO-1 and its reaction products, detailed overview) [Kinobe 2008]; heme + AH2 + O2 -> biliverdin + Fe2+ + CO + A + H2O (the enzyme catalyzes the first and rate-limiting step in the oxidative heme breakdown, physiological role of isozyme HO-2 and its reaction products, detailed overview) [Kinobe 2008]; expression of Hepatitis C virus core protein sensitizes hepatocytes to toxic injury and inhibits the induction of HO-1 in response to stress, overview [Wen 2008]
Natural substrates and products in Homo sapiens: heme + AH2 + O2 -> biliverdin + Fe2+ + CO + A + H2O (exogenous CO activates Nrf2 through the phosphorylation of protein kinase R-like endoplasmic reticulum kinase, resulting in HO-1 expression, mechanism, overview, CO renders endothelial cells resistant to ER stress not only by downregulating C/EBP homologous protein expression via p38 mitogen-activated protein kinase activation but also by upregulating Nrf2-dependent HO-1 expression via PERK activation) [Kim 2007a]; heme + AH2 + O2 -> biliverdin + Fe2+ + CO + A + H2O (HO-1 exhibits cytoprotective function, enzyme induction, e.g. by dehydrocostus lactone, causes the nuclear accumulation of the nuclear factor E2-related factor 2, Nrf2, and increases the promoter activity of antioxidant response element, ARE, overview) [Jeong 2007]; heme + AH2 + O2 -> biliverdin + Fe2+ + CO + A + H2O (in aortic smooth muscle cells, induction of HO-1 confers vascular protection against cellular proliferation mainly via its up-regulation of the cyclin-dependent kinase inhibitor p21WAF1/CIP1 that is involved in negative regulation of cellular proliferation, overview) [Pae 2007]; heme + AH2 + O2 -> biliverdin + Fe2+ + CO + A + H2O (biliverdin is involved in hemin degradation) [Chen 2007a]; heme + AH2 + O2; comment, then products: HO-1 is a key enzyme in the cellular response to tissue injury and oxidative stress. HO-1 enzymatic activity results in the formation of the cytoprotective metabolites CO and biliverdin biliverdin + Fe2+ + CO + A + H2O [Gruber 2007]; HO-1 is involved in the function of bax inhibitor-1, BI-1, an anti-apoptotic protein that is located in endoplasmic reticulum membranes and protects cells from endoplasmic reticulum stress-induced apoptosis. For BI-1 associated function, HO-1 expression is induced by nuclear factor erythroid 2-related factor 2, overview [Lee 2007]; heme + AH2 + O2 -> biliverdin + Fe2+ + CO + A + H2O (first step in the heme degradation pathway) [Bianchetti 2007]; heme + AH2 + O2 -> biliverdin + Fe2+ + CO + A + H2O (heat shock factor 1, HSF1, is directly involved in the transcriptional regulation of ho-1 mediated by the enzyme's cadmium-responsive element, mechanism, overview) [Koizumi 2007]; heme + AH2 + O2 -> biliverdin + Fe2+ + CO + A + H2O (activation of the enzyme leads to induction of the ABC transporter ABCG2, but not of ABCB6) [Hagiya 2008]; the enzyme is involved in cancer cell response to photodynamic therapy, overview [Hagiya 2008]; heme + AH2 + O2 -> biliverdin + Fe2+ + CO + A + H2O (HO-1 is a cell-protective anti-oxidant enzyme, which is sensitively induced by oxidative stress and regulated by oxidized-1-palmitoyl-2-arachidonoyl-sn-glycerol-3-phosphocholine, i.e. Ox-PAPC, and Nrf2, overview) [Lee 2008]
Natural substrates and products in Homo sapiens: the enzyme has anti-inflammatory function in the vascular system via production of antioxidants bilirubin and biliverdin as well as CO, the enzyme contributes to cardiovascular health [Kivelae 2008]; heme + AH2 + O2 -> biliverdin + Fe2+ + CO + A + H2O (CO plays a role in cGMP production, p38 mitogen-activated protein kinase activation, and nuclear factor-kB activation, as part of the heme oxygenase-1/carbon monoxide, HO-1/CO, system, overview, correlation of HO-1-mediated cytoprotection with a decrease in intracellular free iron amounts. Biliverdin is a third generated heme catabolite by HO-1 and is converted to bilirubin by the catalytic reaction of biliverdin reductase. Both compounds are reducing species and hence may play a role in the protective response to vascular injury by oxidative stress) [Chung 2008]; heme oxygenase-1/CO pathway is a key modulator in NO-mediated antiapoptosis and anti-inflammation, mechanisms, overview, mechanisms for the HO-1-mediated inhibition of NO production, activation of the PI3K/Akt pathway, overview [Chung 2008]; heme oxygenase-1 inhibits breast cancer invasion via suppressing the expression of matrix metalloproteinase-9, overview [Lin 2008c]; heme + AH2 + O2 -> biliverdin + Fe2+ + CO + A + H2O (HO-1 transcriptional regulation system, overview) [Hartung 2007]; HO-1 gene regulation system, dynamic roles of transcriptional repressor BACH1 and transcription factor NRF2 in the transcription of the heme oxygenase-1 gene, overview [Reichard 2007]; heme + 3 AH2 + 3 O2 -> biliverdin + Fe2+ + CO + 3 A + 3 H2O (requires three oxidative reaction steps, via alpha-meso-hydroxy-heme and verdoheme, detailed overview) [Matsui 2010]; The first HO reaction step is the regiospecific hydroxylation of the porphyrin alpha-meso-carbon atom, the second is a rapid, spontaneous autooxidation of the reactive alpha-meso-hydroxyheme in which the HO enzyme does not play a critical role. The third reaction step is a major rate-determining step of HO catalysis to regulate the enzyme activity. HO catalysis is unique in that all three O2 activations are performed by the substrate itself, analysis of structural and biochemical properties of HO catalysis, especially its first and third oxygenation steps, overview. FeOOH verdoheme is the key intermediate of the ring-opening reaction, mechanism, overview. Critical functioning of the FeOOH species in HO heme self-oxidation and catalytic importance of the distal hydrogen bonding network in its unique O2 activation [Matsui 2010]
Natural substrates and products in Homo sapiens: heme + 3 AH2 + 3 O2 -> biliverdin + Fe2+ + CO + 3 A + 3 H2O [Gardner 2010, Sorrenti 2012, Unno 2012, Rahman 2013]; protoheme + [reduced NADPH-hemoprotein reductase] + O2 -> biliverdin + Fe2+ + CO + [oxidized NADPH-hemoprotein reductase] + H2O [Lee 2014, Wang 2014a, Andrade 2013]; protoheme + [reduced NADPH-hemoprotein reductase] + H+ + O2 -> biliverdin-IX-alpha + CO + Fe2+ + [oxidized NADPH-hemoprotein reductase] + H2O [Barone 2014]
Substrates and products in Homo sapiens: heme + electron donor + O2 -> biliverdin + Fe2+ + CO + oxidized eletron donor + H2O (iron-protoporphyrin IX is the most active substrate, lower activity with: iron-mesoporphyrin IX, iron-deuteroheme IX, iron-coproheme I, alpha and beta chain of hemoglobin, poor substrates: oxyhemoglobin, carboxyhemoglobin, myoglobin) [Schacter 1978]; heme + electron donor + O2 -> biliverdin + Fe2+ + CO + oxidized eletron donor + H2O (porphyrins without chelated iron and metalloporphyrins other than iron porphyrins are not oxidized) [Schacter 1978]; methemoglobin + electron donor + O2 -> ? [Schacter 1978]; heme + electron donor + O2 -> biliverdin + Fe2+ + CO + oxidized eletron donor + H2O [Wilks 1996]; alpha-meso-formylmesoheme + NADPH exclusively oxidized at a non-formyl substituted meso-carbon; products: ? + NADP+ [Torpey 1997]; 15-phenylheme + electron donor + O2 -> 10-phenylbiliverdin IXalpha + Fe2+ + CO + oxidized eletron donor + H2O [Wang 2004]; 5-phenylheme + electron donor + O2 -> biliverdin IXalpha + Fe2+ + CO + oxidized eletron donor + H2O + benzoic acid [Wang 2004]; heme + NADPH + H+ + O2 -> biliverdin IXalpha + Fe2+ + CO + NADP+ + H2O (product: wild-type, selective production of biliverdin IXalpha) [Wang 2005]; heme + NADPH + H+ + O2 -> biliverdin IXdelta + biliverdin IXalpha + Fe2+ + CO + NADP+ + H2O (product: mutant R183E, yields about 20% of product biliverdin IXdelta) [Wang 2005]; heme + 2 NADPH + 2 H+ + 2 O2 -> biliverdin + Fe2+ + CO + 2 NADP+ + H2O [Wang 2006, Lad 2005, Vlahakis 2006]; heme + AH2 + O2 -> biliverdin + Fe2+ + CO + A + H2O [Muz 2008, Kroenke 2007, Lin 2008a, Ogborne 2008, Nowis 2008, Kinobe 2008, Kim 2007a, Jeong 2007, Pae 2007, Chen 2007a, Gruber 2007, Koizumi 2007, Hagiya 2008, Lee 2008, Chung 2008, Hartung 2007]; heme + AH2 + O2 -> biliverdin + Fe2+ + CO + A + H2O (the C-terminal 23 amino acids are essential for maximal catalytic activity) [Huber 2007]; heme + AH2 + O2 HO-1 is a key enzyme in the cellular response to tissue injury and oxidative stress. HO-1 enzymatic activity results in the formation of the cytoprotective metabolites CO and biliverdin; products: biliverdin + Fe2+ + CO + A + H2O [Gruber 2007]; heme + AH2 + O2 -> biliverdin + Fe2+ + CO + A + H2O (proper orientation of heme in HO-2 is required for the regioselective oxidation of the alpha-mesocarbon. This is accomplished by interactions within the heme binding pocket, which is made up of two helices. The iron coordinating residue, His45, resides on the proximal helix. The distal helix contains highly conserved glycine residues that allow the helix to flex and interact with the bound heme. Tyr154, Lys199, and Arg203 orient the heme through direct interactions with the heme propionates, overview) [Bianchetti 2007]
Substrates and products in Homo sapiens: structure-function analysis [Bianchetti 2007]; ho-1 forms complexes with proteins from heavy metal-treated HeLa cells [Koizumi 2007]; heme + electron donor + O2 -> biliverdin + Fe2+ + CO + oxidized electron donor + H2O [Huber III 2008, Abdel Aziz 2008, Badyal 2009, Evans 2009, Huber 2009, Zhou 2009, Nakao 2008, Rahman 2010, Rahman 2008]; a pattern of substrate methyl contact shifts that places the lone iron pi-spin in the dxz orbital, rather than the dyz orbital found in the cyanide complex. Low-spin, (dxy)2(dyz,dxz)3, ground state in both azide and cyanide complexes. Switch from singly occupied dyz for the cyanide to dxz for the azide complex of HO is consistent with the orbital hole determined by the azide pi-plane in the latter complex, which is ca. 90° in-plane rotated from that of the imidazole pi-plane [Ogura 2009]; ability of uncoupled HO-1 to produce large quantities of H2O2, H2O2 generation is much more efficient with the full-length form of HO-1 than with the soluble form [Huber 2009]; structure-function relationship and analysis, overview [Matsui 2010]; heme + 3 AH2 + 3 O2 -> biliverdin + Fe2+ + CO + 3 A + 3 H2O (reaction intermediate verdoheme and the verdoheme-enzyme complex are gradually degraded in the presence of O2) [Unno 2012]; protoheme + [reduced cytochrome P450 reductase] + O2 -> biliverdin + Fe2+ + CO + [oxidized cytochrome P450 reductase] + H2O [Spencer 2014]
Cofactors in Homo sapiens: heme [Vlahakis 2006, Huber III 2008, Huber 2009, Nakao 2008, Rahman 2010]; heme (high-spin heme oxygenase-2,4-dimethyldeuterohemin-H2O complex dominates at low pH, low-spin heme oxygenase-2,4-dimethyldeuterohemin-OH complex dominates at alkaline pH) [Peng 2009]; CO as a ferrous heme ligand or ferricyanide as an oxidant have no effect [Evans 2009]; NADPH [Evans 2009, Zhou 2009]
Metals and ions in Homo sapiens: Fe2+ [Vlahakis 2006, Huber III 2008, Zhou 2009, Nakao 2008, Rahman 2008]; Mg2+ [Jeong 2007, Pae 2007, Lee 2007]

Enzyme: EC 1.14.14.18: heme oxygenase (biliverdin-producing).
Protein in Homo sapiens: studied in [Schacter 1978, Matasek 1988, Ishikawa 1995, Wilks 1995, Wilks 1996, Torpey 1997, Schuller 1999, Wilks 2000, Liu 2000, Lad 2004a, Hu 2007, Vlahakis 2006, Huber III 2008, Abdel Aziz 2008, Peng 2009, Ogura 2009, Evans 2009, Huber 2009, Bilban 2009, Zhou 2009, Nakao 2008, Andersen 2009, Weis 2009, Ishikado 2010, Park 2010]; studied in [Lin 2011, Lee 2014, Dorresteijn 2015, Wang 2014a, Andrade 2013, Barone 2014]; isozyme HO-1 [Lad 2003, Xia 2004]; HMOX1 (P09601) [Wang 2004, Wang 2005, Wang 2006, Lad 2005, Muz 2008, Joung 2007, Kroenke 2007, Lin 2008a, Ogborne 2008, Huber 2007, Iyer 2007, Nowis 2008, Wen 2008, Kim 2007a, Jeong 2007, Pae 2007, Chen 2007a, Frank 2007, Gruber 2007, Lee 2007, Hagiya 2008, Lee 2008, Kivelae 2008, Chung 2008, Lin 2008c]; HMOX1 (P09601) [Hartung 2007, Chow 2008, Badyal 2009, Rahman 2010, Rahman 2008, Sorrenti 2012, Unno 2012, Rousset 2013, Sigala 2016]; HMOX1 (P09601) (isozyme HO-1) [Lad 2004b]; HMOX1 (P09601), HMOX2 (P30519) (HMOX1 (P09601): isozyme HO-1, an inducible heat-shock protein; HMOX2 (P30519): constitutive isozyme HO-2) [Kinobe 2008]; HMOX2 (P30519) [Bianchetti 2007]; gene ho-1 [Koizumi 2007]; HMOX1 (P09601) (gene HMOX1) [Reichard 2007]; two isoforms, an inducible HO-1 and a constitutive HO-2 [Matsui 2010]; isoforms HO-1 and HO-2 [Gardner 2010]; HMOX1 (P09601), HMOX2 (P30519) (HMOX1 (P09601): inducible isozyme HO-1; HMOX2 (P30519): constitutive isozyme HO-2) [Rahman 2013]; HMOX1 (P09601), HMOX2 (P30519) [Spencer 2014]; HMOX2 (P30519) (isoform Hmox2) [Davydov 2016]; HMOX1 (P09601) (isoform Hmox1) [Hettiarachchi 2014]; HMOX1 (Q96DI8) [Tseng 2016]

References:
[Schacter 1978] Schacter, B.A. Assay of microsomal heme oxygenase in liver and spleen (1978), Methods Enzymol., 52, 367-372.
[Matasek 1988] Matasek, P.; Solangi, K.; Goodman, A.I.; Levere, R.D.; Chernick, R.J.; Abraham, N.G. Properties of human kidney heme oxygenase: inhibition by synthetic heme analogues and metalloporphyrins (1988), Biochem. Biophys. Res. Commun., 157, 480-487.
[Ishikawa 1995] Ishikawa, K.; Takeuchi, N.; Takahashi, S.; Matera, K.M.; Sato, M.; Shibahara, S.; Rousseau, D.L.; Ikeda-Saito, M.; Yoshida, T. Heme oxygenase-2. Properties of the heme complex of the purified tryptic fragment of recombinant human heme oxygenase-2 (1995), J. Biol. Chem., 270, 6345-6350.
[Wilks 1995] Wilks, A.; Black, S.M.; Miller, W.L.; Ortiz de Montellano, P.R. Expression and characterization of truncated human heme oxygenase (hHO-1) and a fusion protein of hHO-1 with human cytochrome P450 reductase (1995), Biochemistry, 34, 4421-4427.
[Wilks 1996] Wilks, A.; de Montellano, P.R.O.; Sun, J.; Loehr, T.M. Heme oxygenase (HO-1): His-132 stabilizes a distal water ligand and assists catalysis (1996), Biochemistry, 35, 930-936.
[Torpey 1997] Torpey, J.; Ortiz de Montellano, P.R. Oxidation of alpha-meso-formylmesoheme by heme oxygenase. Electronic control of the reaction regiospecificity (1997), J. Biol. Chem., 272, 22008-22014.
[Schuller 1999] Schuller, D.J.; Wilks, A.; De Montellano, P.R.O.; Poulos, T.L. Crystal structure of human heme oxygenase-1 (1999), Nat. Struct. Biol., 6, 860-867.
[Wilks 2000] Wilks, A.; Moenne-Loccoz, P. Identification of the proximal ligand His-20 in heme oxygenase (Hmu O) from Corynebacterium diphtheriae. Oxidative cleavage of the heme macrocycle does not require the proximal histidine (2000), J. Biol. Chem., 275, 11686-11692.
[Liu 2000] Liu, Y.; Ortiz de Montellano, P.R. Reaction intermediates and single turnover rate constants for the oxidation of heme by human heme oxygenase-1 (2000), J. Biol. Chem., 275, 5297-5307.
[Lad 2004a] Lad, L.; Friedman, J.; Li, H.; Bhaskar, B.; Ortiz de Montellano, P.R.; Poulos, T.L. Crystal structure of human heme oxygenase-1 in a complex with biliverdin (2004), Biochemistry, 43, 3793-3801.
[Lad 2003] Lad, L.; Schuller, D.J.; Shimizu, H.; Friedman, J.; Li, H.; Ortiz de Montellano, P.R.; Poulos, T.L. Comparison of the heme-free and -bound crystal structures of human heme oxygenase-1 (2003), J. Biol. Chem., 278, 7834-7843.
[Wang 2004] Wang, J.; Niemevz, F.; Lad, L.; Huang, L.; Alvarez, D.E.; Buldain, G.; Poulos, T.L.; de Montellano, P.R. Human heme oxygenase oxidation of 5- and 15-phenylhemes (2004), J. Biol. Chem., 279, 42593-42604.
[Wang 2005] Wang, J.; Lad, L.; Poulos, T.L.; Ortiz de Montellano, P.R. Regiospecificity determinants of human heme oxygenase: differential NADPH- and ascorbate-dependent heme cleavage by the R183E mutant (2005), J. Biol. Chem., 280, 2797-2806.
[Lad 2004b] Lad, L.; Ortiz de Montellano, P.R.; Poulos, T.L. Crystal structures of ferrous and ferrous-NO forms of verdoheme in a complex with human heme oxygenase-1: Catalytic implications for heme cleavage (2004), J. Inorg. Biochem., 98, 1686-1695.
[Xia 2004] Xia, Z.W.; Zhou, W.P.; Cui, W.J.; Zhang, X.H.; Shen, Q.X.; Li, Y.Z.; Yu, S.C. Structure prediction and activity analysis of human heme oxygenase-1 and its mutant (2004), World J. Gastroenterol., 10, 2352-2356.
[Wang 2006] Wang, J.; Evans, J.P.; Ogura, H.; La Mar, G.N.; Ortiz de Montellano, P.R. Alteration of the regiospecificity of human heme oxygenase-1 by unseating of the heme but not disruption of the distal hydrogen bonding network (2006), Biochemistry, 45, 61-73.
[Hu 2007] Hu, H.B.; Wang, W.; Han, L.; Zhou, W.P.; Zhang, X.H. An improved method for purification of recombinant truncated heme oxygenase-1 by expanded bed adsorption and gel filtration (2007), Bioprocess Biosyst. Eng., 30, 87-90.
[Lad 2005] Lad, L.; Koshkin, A.; de Montellano, P.R.; Poulos, T.L. Crystal structures of the G139A, G139A-NO and G143H mutants of human heme oxygenase-1. A finely tuned hydrogen-bonding network controls oxygenase versus peroxidase activity (2005), J. Biol. Inorg. Chem., 10, 138-146.
[Vlahakis 2006] Vlahakis, J.Z.; Kinobe, R.T.; Bowers, R.J.; Brien, J.F.; Nakatsu, K.; Szarek, W.A. Imidazole-dioxolane compounds as isozyme-selective heme oxygenase inhibitors (2006), J. Med. Chem., 49, 4437-4441.
[Muz 2008] Muz, B.; Kontny, E.; Marcinkiewicz, J.; Maslinski, W. Heme oxygenase-1 participates in the anti-inflammatory activity of taurine chloramine (2008), Amino Acids, 35, 397-402.
[Joung 2007] Joung, E.J.; Li, M.H.; Lee, H.G.; Somparn, N.; Jung, Y.S.; Na, H.K.; Kim, S.H.; Cha, Y.N.; Surh, Y.J. Capsaicin induces heme oxygenase-1 expression in HepG2 cells via activation of PI3K-Nrf2 signaling: NAD(P)H:quinone oxidoreductase as a potential target (2007), Antioxid. Redox Signal., 9, 2087-2098.
[Kroenke 2007] Kroenke, G.; Kadl, A.; Ikonomu, E.; Blueml, S.; Fuernkranz, A.; Sarembock, I.J.; Bochkov, V.N.; Exner, M.; Binder, B.R.; Leitinger, N. Expression of heme oxygenase-1 in human vascular cells is regulated by peroxisome proliferator-activated receptors (2007), Arterioscler. Thromb. Vasc. Biol., 27, 1276-1282.
[Lin 2008a] Lin, C.C.; Liu, X.M.; Peyton, K.; Wang, H.; Yang, W.C.; Lin, S.J.; Durante, W. Far infrared therapy inhibits vascular endothelial inflammation via the induction of heme oxygenase-1 (2008), Arterioscler. Thromb. Vasc. Biol., 28, 739-745.
[Ogborne 2008] Ogborne, R.M.; Rushworth, S.A.; OConnell, M.A. Epigallocatechin activates haem oxygenase-1 expression via protein kinase Cdelta and Nrf2 (2008), Biochem. Biophys. Res. Commun., 373, 584-588.
[Huber 2007] Huber, W.J.; Backes, W.L. Expression and characterization of full-length human heme oxygenase-1: the presence of intact membrane-binding region leads to increased binding affinity for NADPH cytochrome P450 reductase (2007), Biochemistry, 46, 12212-12219.
[Iyer 2007] Iyer, A.K.; Greish, K.; Fang, J.; Murakami, R.; Maeda, H. High-loading nanosized micelles of copoly(styrene-maleic acid)-zinc protoporphyrin for targeted delivery of a potent heme oxygenase inhibitor (2007), Biomaterials, 28, 1871-1881.
[Nowis 2008] Nowis, D.; Bugajski, M.; Winiarska, M.; Bil, J.; Szokalska, A.; Salwa, P.; Issat, T.; Was, H.; Jozkowicz, A.; Dulak, J.; Stoklosa, T.; Golab, J. Zinc protoporphyrin IX, a heme oxygenase-1 inhibitor, demonstrates potent antitumor effects but is unable to potentiate antitumor effects of chemotherapeutics in mice (2008), BMC Cancer, 8, 197.
[Kinobe 2008] Kinobe, R.T.; Dercho, R.A.; Nakatsu, K. Inhibitors of the heme oxygenase - carbon monoxide system: on the doorstep of the clinic? (2008), Can. J. Physiol. Pharmacol., 86, 577-599.
[Wen 2008] Wen, F.; Brown, K.E.; Britigan, B.E.; Schmidt, W.N. Hepatitis C core protein inhibits induction of heme oxygenase-1 and sensitizes hepatocytes to cytotoxicity (2008), Cell Biol. Toxicol., 24, 175-188.
[Kim 2007a] Kim, K.M.; Pae, H.O.; Zheng, M.; Park, R.; Kim, Y.M.; Chung, H.T. Carbon monoxide induces heme oxygenase-1 via activation of protein kinase R-like endoplasmic reticulum kinase and inhibits endothelial cell apoptosis triggered by endoplasmic reticulum stress (2007), Circ. Res., 101, 919-927.
[Jeong 2007] Jeong, G.S.; Pae, H.O.; Jeong, S.O.; Kim, Y.C.; Kwon, T.O.; Lee, H.S.; Kim, N.S.; Park, S.D.; Chung, H.T. The alpha-methylene-gamma-butyrolactone moiety in dehydrocostus lactone is responsible for cytoprotective heme oxygenase-1 expression through activation of the nuclear factor E2-related factor 2 in HepG2 cells (2007), Eur. J. Pharmacol., 565, 37-44.
[Pae 2007] Pae, H.O.; Jeong, G.S.; Jeong, S.O.; Kim, H.S.; Kim, S.A.; Kim, Y.C.; Yoo, S.J.; Kim, H.D.; Chung, H.T. Roles of heme oxygenase-1 in curcumin-induced growth inhibition in rat smooth muscle cells (2007), Exp. Mol. Med., 39, 267-277.
[Chen 2007a] Chen, N.; Shao, W.; Lv, P.; Zhang, S.; Chen, Y.; Zhu, L.; Lu, Y.; Shen, Y. Hemin-induced Erk1/2 activation and heme oxygenase-1 expression in human umbilical vein endothelial cells (2007), Free Radic. Res., 41, 990-996.
[Frank 2007] Frank, J.; Lornejad-Schaefer, M.R.; Schoeffl, H.; Flaccus, A.; Lambert, C.; Biesalski, H.K. Inhibition of heme oxygenase-1 increases responsiveness of melanoma cells to ALA-based photodynamic therapy (2007), Int. J. Oncol., 31, 1539-1545.
[Gruber 2007] Gruber, F.; Oskolkova, O.; Leitner, A.; Mildner, M.; Mlitz, V.; Lengauer, B.; Kadl, A.; Mrass, P.; Kroenke, G.; Binder, B.R.; Bochkov, V.N.; Leitinger, N.; Tschachler, E. Photooxidation generates biologically active phospholipids that induce heme oxygenase-1 in skin cells (2007), J. Biol. Chem., 282, 16934-16941.
[Lee 2007] Lee, G.H.; Kim, H.K.; Chae, S.W.; Kim, D.S.; Ha, K.C.; Cuddy, M.; Kress, C.; Reed, J.C.; Kim, H.R.; Chae, H.J. Bax inhibitor-1 regulates endoplasmic reticulum stress-associated reactive oxygen species and heme oxygenase-1 expression (2007), J. Biol. Chem., 282, 21618-21628.
[Bianchetti 2007] Bianchetti, C.M.; Yi, L.; Ragsdale, S.W.; Phillips, G.N. Comparison of apo- and heme-bound crystal structures of a truncated human heme oxygenase-2 (2007), J. Biol. Chem., 282, 37624-37631.
[Koizumi 2007] Koizumi, S.; Gong, P.; Suzuki, K.; Murata, M. Cadmium-responsive element of the human heme oxygenase-1 gene mediates heat shock factor 1-dependent transcriptional activation (2007), J. Biol. Chem., 282, 8715-8723.
[Hagiya 2008] Hagiya, Y.; Adachi, T.; Ogura, S.; An, R.; Tamura, A.; Nakagawa, H.; Okura, I.; Mochizuki, T.; Ishikawa, T. Nrf2-dependent induction of human ABC transporter ABCG2 and heme oxygenase-1 in HepG2 cells by photoactivation of porphyrins: biochemical implications for cancer cell response to photodynamic therapy (2008), J. Exp. Ther. Oncol., 7, 153-167.
[Lee 2008] Lee, S.; Li, R.; Kim, B.; Palvolgyi, R.; Ho, T.; Yang, Q.Z.; Xu, J.; Szeto, W.L.; Honda, H.; Berliner, J.A. Ox-PAPC activation of plasma membrane electron transport (PMET) system increases expression of heme oxygenase 1 (HO-1) in human aortic endothelial cell (HAEC) (2008), J. Lipid Res., 50, 265-274.
[Kivelae 2008] Kivelae, A.M.; Kansanen, E.; Jyrkkaenen, H.K.; Nurmi, T.; Ylae-Herttuala, S.; Levonen, A.L. Enterolactone induces heme oxygenase-1 expression through nuclear factor-E2-related factor 2 activation in endothelial cells (2008), J. Nutr., 138, 1263-1268.
[Chung 2008] Chung, H.T.; Choi, B.M.; Kwon, Y.G.; Kim, Y.M. Interactive relations between nitric oxide (NO) and carbon monoxide (CO): heme oxygenase-1/CO pathway is a key modulator in NO-mediated antiapoptosis and anti-inflammation (2008), Methods Enzymol., 441, 329-338.
[Lin 2008c] Lin, C.W.; Shen, S.C.; Hou, W.C.; Yang, L.Y.; Chen, Y.C. Heme oxygenase-1 inhibits breast cancer invasion via suppressing the expression of matrix metalloproteinase-9 (2008), Mol. Cancer Ther., 7, 1195-1206.
[Hartung 2007] Hartung, R.; Parapuram, S.K.; Ganti, R.; Hunt, D.M.; Chalam, K.V.; Hunt, R.C. Vitreous induces heme oxygenase-1 expression mediated by transforming growth factor-beta and reactive oxygen species generation in human retinal pigment epithelial cells (2007), Mol. Vis., 13, 66-78.
[Reichard 2007] Reichard, J.F.; Motz, G.T.; Puga, A. Heme oxygenase-1 induction by NRF2 requires inactivation of the transcriptional repressor BACH1 (2007), Nucleic Acids Res., 35, 7074-7086.
[Chow 2008] Chow, J.M.; Huang, G.C.; Lin, H.Y.; Shen, S.C.; Yang, L.Y.; Chen, Y.C. Cytotoxic effects of metal protoporphyrins in glioblastoma cells: roles of albumin, reactive oxygen species, and heme oxygenase-1 (2008), Toxicol. Lett., 177, 97-107.
[Huber III 2008] Huber III, W.; Backes, W. Quantitation of heme oxygenase 1: Heme titration increases yield of purified protein (2008), Anal. Biochem., 373, 167-169.
[Abdel Aziz 2008] Abdel Aziz, M.T.; Mostafa, T.; Roshdy, N.; Hosni, H.; Rashed, L.; Sabry, D.; Abdel Nasser, T.; Abdel Azim, O.; Abdel Gawad, O. Heme oxygenase enzyme activity in human seminal plasma of fertile and infertile males (2008), Andrologia, 40, 292-297.
[Peng 2009] Peng, D.; Ogura, H.; Zhu, W.; Ma, L.H.; Evans, J.P.; Ortiz de Montellano, P.R.; La Mar, G.N. Coupling of the distal hydrogen bond network to the exogenous ligand in substrate-bound, resting state human heme oxygenase (2009), Biochemistry, 48, 11231-11242.
[Ogura 2009] Ogura, H.; Evans, J.P.; Peng, D.; Satterlee, J.D.; Ortiz de Montellano, P.R.; La Mar, G.N. The orbital ground state of the azide-substrate complex of human heme oxygenase is an indicator of distal H-bonding: implications for the enzyme mechanism (2009), Biochemistry, 48, 3127-3137.
[Badyal 2009] Badyal, S.K.; Eaton, G.; Mistry, S.; Pipirou, Z.; Basran, J.; Metcalfe, C.L.; Gumiero, A.; Handa, S.; Moody, P.C.; Raven, E.L. Evidence for heme oxygenase activity in a heme peroxidase (2009), Biochemistry, 48, 4738-4746.
[Evans 2009] Evans, J.P.; Kandel, S.; Ortiz de Montellano, P.R. Isocyanides inhibit human heme oxygenases at the verdoheme stage (2009), Biochemistry, 48, 8920-8928.
[Huber 2009] Huber, W.J.; Marohnic, C.C.; Peters, M.; Alam, J.; Reed, J.R.; Masters, B.S.; Backes, W.L. Measurement of membrane-bound human heme oxygenase-1 activity using a chemically defined assay system (2009), Drug Metab. Dispos., 37, 857-864.
[Bilban 2009] Bilban, M.; Haslinger, P.; Prast, J.; Klinglmueller, F.; Woelfel, T.; Haider, S.; Sachs, A.; Otterbein, L.E.; Desoye, G.; Hiden, U.; Wagner, O.; Knoefler, M. Identification of novel trophoblast invasion-related genes: heme oxygenase-1 controls motility via peroxisome proliferator-activated receptor gamma (2009), Endocrinology, 150, 1000-1013.
[Zhou 2009] Zhou, W.P.; Zhong, W.W.; Zhang, X.H.; Ding, J.P.; Zhang, Z.L.; Xia, Z.W. Comparison of the crystal structure and function to wild-type and His25Ala mutant human heme oxygenase-1 (2009), Int. J. Mol. Med., 23, 379-387.
[Nakao 2008] Nakao, A.; Kaczorowski, D.J.; Sugimoto, R.; Billiar, T.R.; McCurry, K.R. Application of heme oxygenase-1, carbon monoxide and biliverdin for the prevention of intestinal ischemia/reperfusion injury (2008), J. Clin. Biochem. Nutr., 42, 78-88.
[Andersen 2009] Andersen, M.H.; Sorensen, R.B.; Brimnes, M.K.; Svane, I.M.; Becker, J.C.; thor Straten, P. Identification of heme oxygenase-1-specific regulatory CD8+ T cells in cancer patients (2009), J. Clin. Invest., 119, 2245-2256.
[Rahman 2010] Rahman, M.N.; Vlahakis, J.Z.; Roman, G.; Vukomanovic, D.; Szarek, W.A.; Nakatsu, K.; Jia, Z. Structural characterization of human heme oxygenase-1 in complex with azole-based inhibitors (2010), J. Inorg. Biochem., 104, 324-330.
[Rahman 2008] Rahman, M.N.; Vlahakis, J.Z.; Szarek, W.A.; Nakatsu, K.; Jia, Z. X-ray crystal structure of human heme oxygenase-1 in complex with 1-(adamantan-1-yl)-2-(1H-imidazol-1-yl)ethanone: a common binding mode for imidazole-based heme oxygenase-1 inhibitors (2008), J. Med. Chem., 51, 5943-5952.
[Weis 2009] Weis, N.; Weigert, A.; von Knethen, A.; Bruene, B. Heme oxygenase-1 contributes to an alternative macrophage activation profile induced by apoptotic cell supernatants (2009), Mol. Biol. Cell, 20, 1280-1288.
[Ishikado 2010] Ishikado, A.; Nishio, Y.; Morino, K.; Ugi, S.; Kondo, H.; Makino, T.; Kashiwagi, A.; Maegawa, H. Low concentration of 4-hydroxy hexenal increases heme oxygenase-1 expression through activation of Nrf2 and antioxidative activity in vascular endothelial cells (2010), Biochem. Biophys. Res. Commun., 402, 99-104.
[Park 2010] Park, S.Y.; Kim, Y.H.; Kim, E.K.; Ryu, E.Y.; Lee, S.J. Heme oxygenase-1 signals are involved in preferential inhibition of pro-inflammatory cytokine release by surfactin in cells activated with Porphyromonas gingivalis lipopolysaccharide (2010), Chem. Biol. Interact., 188, 437-445.
[Matsui 2010] Matsui, T.; Iwasaki, M.; Sugiyama, R.; Unno, M.; Ikeda-Saito, M. Dioxygen activation for the self-degradation of heme: reaction mechanism and regulation of heme oxygenase (2010), Inorg. Chem., 49, 3602-3609.
[Lin 2011] Lin, H.H.; Lai, S.C.; Chau, L.Y. Heme oxygenase-1/carbon monoxide induces vascular endothelial growth factor expression via p38 kinase-dependent activation of Sp1 (2011), J. Biol. Chem., 286, 3829-3838.
[Gardner 2010] Gardner, J.D.; Yi, L.; Ragsdale, S.W.; Brunold, T.C. Spectroscopic insights into axial ligation and active-site H-bonding in substrate-bound human heme oxygenase-2 (2010), J. Biol. Inorg. Chem., 15, 1117-1127.
[Sorrenti 2012] Sorrenti, V.; Guccione, S.; Di Giacomo, C.; Modica, M.N.; Pittala, V.; Acquaviva, R.; Basile, L.; Pappalardo, M.; Salerno, L. Evaluation of imidazole-based compounds as heme oxygenase-1 inhibitors (2012), Chem. Biol. Drug Des., 80, 876-886.
[Unno 2012] Unno, M.; Matsui, T.; Ikeda-Saito, M. Crystallographic studies of heme oxygenase complexed with an unstable reaction intermediate, verdoheme (2012), J. Inorg. Biochem., 113, 102-109.
[Rahman 2013] Rahman, M.N.; Vukomanovic, D.; Vlahakis, J.Z.; Szarek, W.A.; Nakatsu, K.; Jia, Z. Structural insights into human heme oxygenase-1 inhibition by potent and selective azole-based compounds (2013), J. R. Soc. Interface, 10, 20120697.
[Rousset 2013] Rousset, F.; Nguyen, M.V.; Grange, L.; Morel, F.; Lardy, B. Heme oxygenase-1 regulates matrix metalloproteinase MMP-1 secretion and chondrocyte cell death via Nox4 NADPH oxidase activity in chondrocytes (2013), PLoS ONE, 8, e66478.
[Lee 2014] Lee, P.J.; Shin, I.; Seo, S.Y.; Kim, H.; Kim, H.P. Upregulation of both heme oxygenase-1 and ATPase inhibitory factor 1 renders tumoricidal activity by synthetic flavonoids via depleting cellular ATP (2014), Bioorg. Med. Chem. Lett., 24, 4845-4849.
[Dorresteijn 2015] Dorresteijn, M.J.; Paine, A.; Zilian, E.; Fenten, M.G.; Frenzel, E.; Janciauskiene, S.; Figueiredo, C.; Eiz-Vesper, B.; Blasczyk, R.; Dekker, D.; Pennings, B.; Scharstuhl, A.; Smits, P.; Larmann, J.; Theilmeier, G.; van der Hoeven, J.G.; Wagener, F.A.; Pickkers, P.; Immenschuh, S. Cell-type-specific downregulation of heme oxygenase-1 by lipopolysaccharide via Bach1 in primary human mononuclear cells (2015), Free Radic. Biol. Med., 78, 224-232.
[Wang 2014a] Wang, S.; Hannafon, B.N.; Wolf, R.F.; Zhou, J.; Avery, J.E.; Wu, J.; Lind, S.E.; Ding, W.Q. Characterization of docosahexaenoic acid (DHA)-induced heme oxygenase-1 (HO-1) expression in human cancer cells: the importance of enhanced BTB and CNC homology 1 (Bach1) degradation (2014), J. Nutr. Biochem., 25, 515-525.
[Andrade 2013] Andrade, B.B.; Pavan Kumar, N.; Mayer-Barber, K.D.; Barber, D.L.; Sridhar, R.; Rekha, V.V.; Jawahar, M.S.; Nutman, T.B.; Sher, A.; Babu, S. Plasma heme oxygenase-1 levels distinguish latent or successfully treated human tuberculosis from active disease (2013), PLoS ONE, 8, e62618.
[Spencer 2014] Spencer, A.L.; Bagai, I.; Becker, D.F.; Zuiderweg, E.R.; Ragsdale, S.W. Protein/protein interactions in the mammalian heme degradation pathway heme oxygenase-2, cytochrome P450 reductase, and biliverdin reductase (2014), J. Biol. Chem., 289, 29836-29858 .
[Barone 2014] Barone, E.; Di Domenico, F.; Mancuso, C.; Butterfield, D. The Janus face of the heme oxygenase/biliverdin reductase system in Alzheimer disease Its time for reconciliation (2014), Neurobiol. Dis., 62, 144-159 .
[Sigala 2016] Sigala, P.A.; Morante, K.; Tsumoto, K.; Caaveiro, J.M.; Goldberg, D.E. In-cell enzymology to probe His-heme ligation in heme oxygenase catalysis (2016), Biochemistry, 55, 4836-4849 .
[Davydov 2016] Davydov, R.; Fleischhacker, A.S.; Bagai, I.; Hoffman, B.M.; Ragsdale, S.W. Comparison of the mechanisms of heme hydroxylation by heme oxygenases-1 and -2 Kinetic and cryoreduction studies (2016), Biochemistry, 55, 62-68 .
[Hettiarachchi 2014] Hettiarachchi, N.; Dallas, M.; Al-Owais, M.; Griffiths, H.; Hooper, N.; Scragg, J.; Boyle, J.; Peers, C. Heme oxygenase-1 protects against Alzheimers amyloid-beta(1-42)-induced toxicity via carbon monoxide production (2014), Cell Death Dis., 5, e1569 .
[Tseng 2016] Tseng, C.K.; Lin, C.K.; Wu, Y.H.; Chen, Y.H.; Chen, W.C.; Young, K.C.; Lee, J.C. Human heme oxygenase 1 is a potential host cell factor against dengue virus replication (2016), Sci. Rep., 6, 32176 .